Relations of Homo sapiens CANX in Comparative Toxicogenomics Database, through Pathway Commons
Gene-to-gene relations here were derived automatically, often by joining two papers through a shared chemical. They need not mean that one gene acts on the other.

CANX has its expression controlled by ERGIC3 [PMID 27588471]; ESR2 [PMID 20884965]; FGF2 [PMID 37664457]; TP53 [PMID 15016801].
CANX has its state changed by OGA.
CANX is affected by 1-chloro-2,4-dinitrobenzene; 17beta-estradiol [PMID 19167446]; 17beta-hydroxy-17-methylestra-4,9,11-trien-3-one [PMID 17220478]; 3,3',5,5'-tetrabromobisphenol A [PMID 31675489]; 4,4'-sulfonyldiphenol [PMID 34186270]; 4-hydroxyphenyl retinamide [PMID 17353921]; 5-fluorouracil; Arsenic Trioxide [PMID 20458559, 25107562, 25419056]; CCCP [PMID 28940366]; FR900359 [PMID 37730182]; L-BMAA [PMID 29098664]; L-serine [PMID 29098664]; N-benzyloxycarbonyl-L-leucyl-L-leucyl-L-leucinal [PMID 17912641]; Resveratrol [PMID 25107562]; acetylsalicylic acid [PMID 15928584]; acrolein [PMID 32699268]; acrylamide [PMID 32763439]; aflatoxin B1 [PMID 27153756]; alpha-pinene [PMID 32699268]; benzo[a]pyrene [PMID 27901495]; bis(2-chloroethyl) sulfide [PMID 19845377]; bisphenol A [PMID 21786754, 30903817, 31675489, 34186270, 37567409]; caffeine [PMID 35688186]; cisplatin [PMID 18246545, 21858171, 27392435]; clozapine [PMID 34122009].
CANX is affected by cobalt dichloride [PMID 17553155]; copper(II) sulfate [PMID 19549813]; cyclosporin A [PMID 18172885, 20106945, 25270620, 27989131]; deguelin [PMID 33512557]; diazinon [PMID 22964155]; dinophysistoxin 1 [PMID 28939011]; diuron [PMID 21551480, 35967413]; doxorubicin [PMID 29385562, 29803840]; efavirenz [PMID 28940366]; emodin [PMID 16045814]; enzyme inhibitor [PMID 23301498]; ethanol [PMID 29432896]; fenpyroximate [PMID 33512557]; formaldehyde [PMID 23649840]; genistein [PMID 20884965]; hydralazine [PMID 17183730]; hydrogen peroxide [PMID 21179406]; ivermectin [PMID 32959892]; lead(0) [PMID 31636367]; menadione [PMID 20044591]; methyl methanesulfonate [PMID 23649840]; methylmercury chloride [PMID 26272509]; miglustat [PMID 18230692]; motexafin gadolinium [PMID 16357179]; nickel sulfate [PMID 16780908].
CANX is affected by okadaic acid [PMID 28939011]; ouabain [PMID 18247327]; ozone [PMID 32699268]; picoxystrobin [PMID 33512557]; piroxicam [PMID 21858171]; potassium dichromate [PMID 18332044]; ribonucleotide; rotenone [PMID 33512557]; sodium arsenite [PMID 28595984, 34032870]; sunitinib [PMID 31533062]; thapsigargin [PMID 17353921, 22378314, 28315715, 28940366, 29453283, 35544339]; tunicamycin [PMID 22378314, 27588471, 29453283]; uranium atom [PMID 15672453]; valproic acid [PMID 17183730, 23179753, 25979313, 27188386]; volatile organic compound [PMID 32699268]; zinc acetate [PMID 16357179].
CANX is in a complex with CFTR; NDRG1.